Neuroprotective effects of glucagon-like peptide 1 in Alzheimer’s and Parkinson’s disease: An in-depth review
The neuroprotective effects of glucagon-like peptide 1 in Alzheimer’s and Parkinson’s disease: An in-depth review. Niklas Reich, et al. Front Neurosci. 2022;16:970925. PMC9475012, F1

Dynamics between IR, GLP-1R and PICR-signaling in neurons. 1 The release of pro-inflammatory cytokines and the activation of PICRs on neurons induce the kinases IKKβ, PKR, and JNK to trigger the inhibitory Ser-phosphorylation of IRS-1 and neuronal insulin resistance in AD and PD. Aβ was further shown to drive IR clustering and endocytosis. In addition, Aβ provokes intracellular Ca2+ accumulation by external (VDCCs/NMDARs) and internal means (ER). The latter reinforces the desensitization of the insulin pathway, blocks protein translation (eIF2α/mTORC1 pathway) and activates the Ca2+-sensitive calpain to impair autophagy, interfere with the synaptic function and promote the hyperphosphorylation of Tau by cleaving p35 into the Cdk5-activating binding partner p25. Further consequences of inflammation and insulin resistance include reduced IDE1 expression, enhanced APP and BACE1 expression, Aβ overproduction and amassment, the loss of neuroprotective PI3K/Akt and CREB signaling, GSK-3β hyperactivity and concomitant Tau hyperphosphorylation. Crucially, the impairment of the Akt/mTor pathway following insulin resistance impedes the expression of glycolytic enzymes, thus enforcing bioenergetic impairments and glucose hypometabolism. 2 In contrast to the IR, the GLP-1R does not desensitize in neurons. When activated, the GLP-1R stimulates PI3K/Akt/mTORC1, cAMP/PKA, MEK/ERK, and CREB/BDNF-signaling to ameliorate the Aβ (section “GLP-1R agonists are neuroprotective and prevent amyloid beta accumulation in vivo”) and Tau (section “GLP-1R mimetics suppress Tau hyperphosphorylation and aggregation during AD”) pathologies through various mechanisms, suppress excessive Ca2+ influx and ER stress (not shown; details in sections “GLP-1 mimetics suppress Ca2+ deregulation by amyloid beta and excitotoxicity” and “GLP-1 analogues counteract endoplasmic reticulum stress”), restore insulin signaling (section “Insulin resistance and the neuronal energy metabolism”) by aiding the clearance of Aβ, normalize the autophagy function by raising the expression of autophagy modulators via mTORC1 (Atg3, Atg7, Beclin-1) (section “Autophagy and mitophagy”), elevate neurogenesis (section “GLP-1R agonists promote neurogenesis”) and promote the synaptic function, plasticity and memory (section “Pro-cognitive effects”). Importantly, the activation of GLP-1R on microglia and astrocytes induces the anti-inflammatory M2 phenotype and suppresses inflammatory cytokine production (not shown; see section Inflammation), thus preventing insulin resistance.

Possible Homo sapiens genes, matched automatically to the figure's text: IRS1, BDNF, BACE1, ATG3, ATG7, MKKS, CDK5, EIF2A, CTNNB1
